2-hydroxyethylphosphonate dioxygenase
KEGG ortholog K12905
Symbol: phpD
EC: 1.13.11.72

Reactions catalysed
  2-Hydroxyethylphosphonate + Oxygen <=> Hydroxymethylphosphonate + Formate (R08864)

Pathways
  Phosphonate and phosphinate metabolism (map00440)
  Biosynthesis of secondary metabolites (map01110)

Functional classification
  Enzymes > 1. Oxidoreductases > 1.13  Acting on single donors with incorporation of molecular oxygen (oxygenases) > 1.13.11  With incorporation of two atoms of oxygen > 1.13.11.72  2-hydroxyethylphosphonate dioxygenase

References
  Blodgett JA et al. Unusual transformations in the biosynthesis of the antibiotic phosphinothricin tripeptide. Nat Chem Biol 3:480-5 (2007) doi:10.1038/nchembio.2007.9
  Metcalf WW and van der Donk WA. Biosynthesis of phosphonic and phosphinic acid natural products. Annu Rev Biochem 78:65-94 (2009) doi:10.1146/annurev.biochem.78.091707.100215
